Metalloreductase STEAP1 (gene STEAP1, UniProt Q9UHE8, HMDBP08292, locus 7q21); also called Six-transmembrane epithelial antigen of prostate 1

Organism: Homo sapiens
Location: Endosome membrane; Multi-pass membrane protein
General function: Involved in iron ion binding
Specific function: Metalloreductase that has the ability to reduce both Fe(3+) to Fe(2+) and Cu(2+) to Cu(1+). Uses NAD(+) as acceptor
Domains: Ferric_reduct (PF01794)

Associated metabolites
FAD; Heme; NAD

Gene Ontology
Component: integral to membrane; intrinsic to membrane; membrane part; cell part
Function: cation binding; iron ion binding; electron carrier activity; fad or fadh2 binding; oxidoreductase activity; adenyl nucleotide binding; purine nucleoside binding; nucleoside binding; transition metal ion binding; catalytic activity; binding; metal ion binding; ion binding

References
PMID 15489334, PMID 12690205, PMID 12853948, PMID 10588738, PMID 16609065